3,4-dimethylbenzyl alcohol + O2 = 3,4-dimethylbenzaldehyde + H2O2
Rhea reaction RHEA:80459

Left side:
- 3,4-dimethylbenzyl alcohol: CHEBI:231517; formula C9H12O, charge 0; SMILES Cc1ccc(CO)cc1C
- O2 [dioxygen]: CHEBI:15379; formula O2, charge 0; SMILES O=O
Right side:
- 3,4-dimethylbenzaldehyde: CHEBI:167406; formula C9H10O, charge 0; SMILES Cc1ccc(C=O)cc1C
- H2O2 [hydrogen peroxide]: CHEBI:16240; formula H2O2, charge 0; SMILES OO
Reaction SMILES (left to right): CC1=CC=C(CO)C=C1C.O=O>>CC1=C(C)C=C(C=O)C=C1.[H]OO[H]
Status: approved, chemically balanced.
Gene Ontology function: GO:0047682 aryl-alcohol oxidase activity
Specific form of: an aromatic primary alcohol + O2 = an aromatic aldehyde + H2O2 (RHEA:17541)

Literature: PMID:10809692
